MNXR132535: type 1 galactoside alpha-(1,2)-fucosyltransferase

Reaction: GDP (MNXM1103285) + 1,3-beta-D-Galactosyl-(alpha-1,2-L-fucosyl)-D-arabinose (MNXM165420) = GDP-L-fucose (MNXM1364175) + beta-D-Galactosyl-1,3-beta-D-arabinose (MNXM167282)
Not balanced or not checked.
Compounds:
- GDP (MNXM1103285; chebi:58189), C10H12N5O11P2, charge -3, SMILES NC1=NC2=C(N=CN2[C@@H]2O[C@H](COP(=O)([O-])OP(=O)([O-])[O-])[C@@H](O)[C@H]2O)C(=O)N1
- 1,3-beta-D-Galactosyl-(alpha-1,2-L-fucosyl)-D-arabinose (MNXM165420; sabiorkM:29722)
- GDP-L-fucose (MNXM1364175; chebi:17009), C16H25N5O15P2, charge 0, SMILES C[C@@H]1OC(OP(=O)(O)OP(=O)(O)OC[C@H]2O[C@@H](N3C=NC4=C3N=C(N)NC4=O)[C@H](O)[C@@H]2O)[C@@H](O)[C@H](O)[C@@H]1O
- beta-D-Galactosyl-1,3-beta-D-arabinose (MNXM167282; sabiorkM:29723)
EC numbers: 2.4.1.69 (type 1 galactoside alpha-(1,2)-fucosyltransferase)

The same reaction in each source database:
- SABIO-RK 14006: GDP-L-fucose + beta-D-Galactosyl-1,3-beta-D-arabinose = GDP + 1,3-beta-D-Galactosyl-(alpha-1,2-L-fucosyl)-D-arabinose
